MNXR153724: R08365

Reaction: D-tagatofuranose 6-phosphate + NH4(+) = D-galactosamine 6-phosphate + H2O
Mass and charge balanced.
Compounds:
- D-tagatofuranose 6-phosphate (MNXM1107945; chebi:58695), C6H11O9P, charge -2, SMILES O=P([O-])([O-])OC[C@H]1OC(O)(CO)[C@@H](O)[C@H]1O
- NH4(+) (MNXM729302; chebi:28938), H4N, charge 1, SMILES [H][N+]([H])([H])[H]
- D-galactosamine 6-phosphate (MNXM5116; chebi:71674), C6H13NO8P, charge -1, SMILES [NH3+][C@H]1C(O)O[C@H](COP(=O)([O-])[O-])[C@H](O)[C@@H]1O
- H2O (WATER; mnx:WATER), H2O, charge 0, SMILES [H]O[H]
EC numbers: 3.5.99; 3.5.99.-; 5.3.1.-

The same reaction in each source database:
- KEGG R08365: D-Galactosamine 6-phosphate + H2O <=> D-Tagatose 6-phosphate + Ammonia
- MetaCyc RXN-13548: D-galactosamine 6-phosphate + H2O => D-tagatofuranose 6-phosphate + ammonium
- ModelSEED rxn11877 (R08365): H2O + D-Galactosamine 6-phosphate = NH3 + D-Tagatose 6-phosphate
- ModelSEED rxn46276: H2O + D-Galactosamine 6-phosphate = D-Tagatose 6-phosphate + NH4+
